L-Methionine S-oxide (cpd01914) in ModelSEED biochemistry

formula C5H11NO3S, charge 0, mass 165.0; SMILES CS(=O)CC[C@H]([NH3+])C(=O)[O-]; InChIKey QEFRNWWLZKMPFJ-YGVKFDHGSA-N

Synonyms: DL-Methionine sulfoxide; DL-methionine sulfoxide; L-methionine-S-sulfoxide; Methionine S-oxide; methionine S-oxide; methionine sulfoxide

KEGG C02989; MetaCyc CPD0-1959, L-Methionine-sulfoxides; BiGG metsox_S__L

Formed in:
- H2O [inside] + ATP [inside] + L-Methionine S-oxide [outside] => ADP [inside] + Phosphate [inside] + H+ [inside] + L-Methionine S-oxide [inside] (rxn05613)
- H2O + L-Methionine + trdox <=> L-Methionine S-oxide + trdrd (rxn06077, EC 1.8.4.13, 1.8.4.14)
- H2O2 + L-Methionine <=> H2O + L-Methionine S-oxide (rxn09942)
- H+ [outside] + L-Methionine S-oxide [outside] <=> H+ [inside] + L-Methionine S-oxide [inside] (rxn12603)
- O2 + 2-Oxoglutarate + L-Methionine => CO2 + Succinate + L-Methionine S-oxide (rxn45777)